MNXR199918: reaction in the MetaNetX namespace

Reaction: sucrose (MNXM1104180) + D-maltose (MNXM1106000) = alpha-maltotriose (MNXM1104527) + D-fructose (MNXM1363862)
Mass and charge balanced.
EC numbers: 2.4.1.ev

The same reaction in each source database:
- MetaCyc RXN-23250: sucrose + maltose => D-fructofuranose + maltotriose
